Pathway: urea degradation
Organism: Photobacterium damselae subsp. damselae (Listonella damsela)

Class: Nitrogen metabolism

Sub-pathway: CO(2) and NH(3) from urea (urease route)
Step 1 of 1: Urease subunit alpha, gene ureC, UniProt P50046, EC 3.5.1.5
  urea + 2 H2O + H(+) = hydrogencarbonate + 2 NH4(+) [RHEA:20557]
  Cofactors: Ni cation
  Location: Cytoplasm
